proline dehydrogenase
Rhea reaction RHEA:42416

Enzyme classification: EC 1.5.5.2, proline dehydrogenase
Equation: a ubiquinone + L-proline = (S)-1-pyrroline-5-carboxylate + a ubiquinol + H(+)
Left side:
- a ubiquinone: POLYMER:9565; formula C9H10O4(C5H8)n, charge (0)(0)n; polymer of CHEBI:16389
- L-proline [L-proline zwitterion]: CHEBI:60039; formula C5H9NO2, charge 0; SMILES O=C([O-])[C@@H]1CCC[NH2+]1
Right side:
- (S)-1-pyrroline-5-carboxylate: CHEBI:17388; formula C5H6NO2, charge -1; SMILES O=C([O-])[C@@H]1CCC=N1
- a ubiquinol: POLYMER:9566; formula C9H12O4(C5H8)n, charge (0)(0)n; polymer of CHEBI:17976
- H(+) [hydron]: CHEBI:15378; formula H, charge 1; SMILES [H+]
Status: approved, chemically balanced.

Literature: PMID:22040654
